A drug

[Properties]
Formula: (C25H28N8O2)2. H2O
Exact mass: 962.4776
Mol weight: 963.10

[Efficacy]
Antidiabetic, Dipeptidyl peptidase-4 (DPP-4) inhibitor

[Targets]
DPP4 (CD26)

[Pathways of the targets]
Protein digestion and absorption (hsa04974)

[Class]
Antidiabetic agent
DG02044  Hypoglycemic agent
DG01601  DPP-4 inhibitor

Name of this drug: Linagliptin hydrate (JAN)
KEGG drug D12703
Also called: Linagliptin hemihydrate

[Classification]
Anatomical Therapeutic Chemical (ATC) classification > A ALIMENTARY TRACT AND METABOLISM > A10 DRUGS USED IN DIABETES > A10B BLOOD GLUCOSE LOWERING DRUGS, EXCL. INSULINS > A10BH Dipeptidyl peptidase 4 (DPP-4) inhibitors > A10BH05 Linagliptin
Drug groups > Antidiabetic agent > DG02044  Hypoglycemic agent > DG01601  DPP-4 inhibitor > DG03274  Linagliptin
Target-based classification of drugs > Peptidases and inhibitors > Serine peptidases > Prolyl oligopeptidase family > DPP4 (CD26)

[Comment]
ATC code: A10BH05
Chemical structure group: DG03274
Product (DG03274): D09566<JP/US>

[Cross-references]
PubChem: 497621116
